Efavirenz (JAN/USP/INN)
KEGG drug D00896
Also called: Sustiva (TN)

Properties:
- Formula: C14H9ClF3NO2
- Exact mass: 315.0274
- Mol weight: 315.67

Efficacy:
- Antiviral, Reverse transcriptase inhibitor

Diseases:
- HIV-1 infection

Targets:
- HIV-1 reverse transcriptase

Pathways of the targets:
- Viral genome structure (ko03230)
- Viral replication (ko03240)
- Viral life cycle - HIV-1 (ko03250)

Metabolism:
- Enzyme: CYP3A4, CYP2B6

Interactions:
- CYP induction: CYP2B6, CYP3A4

Class:
- Antiviral
- DG01889  Non-nucleoside reverse transcriptase inhibitor (NNRTI)
- DG03107  Anti-HIV agent
- DG01656  HIV reverse transcriptase inhibitor
- Metabolizing enzyme substrate
- DG02919  CYP2B6 substrate
- DG01633  CYP3A/CYP3A4 substrate
- DG02913  CYP3A4 substrate
- Metabolizing enzyme inducer
- DG02891  CYP2B6 inducer
- DG02853  CYP3A/CYP3A4 inducer
- DG01635  CYP3A4 inducer

Classification:
- Anatomical Therapeutic Chemical (ATC) classification > J ANTIINFECTIVES FOR SYSTEMIC USE > J05 ANTIVIRALS FOR SYSTEMIC USE > J05A DIRECT ACTING ANTIVIRALS > J05AG Non-nucleoside reverse transcriptase inhibitors > J05AG03 Efavirenz
- USP drug classification > Antivirals > Anti-HIV Agents, Non-nucleoside Reverse Transcriptase Inhibitors (NNRTI) > Efavirenz
- Drug groups > Antiviral > DG01889  Non-nucleoside reverse transcriptase inhibitor (NNRTI)
- Drug groups > Antiviral > DG03107  Anti-HIV agent > DG01656  HIV reverse transcriptase inhibitor
- Drug groups > Metabolizing enzyme substrate > DG02919  CYP2B6 substrate
- Drug groups > Metabolizing enzyme substrate > DG01633  CYP3A/CYP3A4 substrate > DG02913  CYP3A4 substrate
- Drug groups > Metabolizing enzyme inducer > DG02891  CYP2B6 inducer
- Drug groups > Metabolizing enzyme inducer > DG02853  CYP3A/CYP3A4 inducer > DG01635  CYP3A4 inducer
- Antimicrobials > Antivirals > Genome replication inhibitor > HIV reverse transcriptase inhibitor
- Antimicrobials abbreviations > Antivirals > Genome replication inhibitor > HIV reverse transcriptase inhibitor
- New drug approvals in Europe [br08329.html] > European public assessment reports (EPAR) authorised medicine
- Drug metabolizing enzymes and transporters [br08309.html] > Drug metabolizing enzymes
- Pharmacogenomic biomarkers [br08341.html] > Polymorphisms and mutations affecting drug response

Comment:
- Same as: C08088
- ATC code: J05AG03
- Product: D00896<US>
- Product (mixture): D10851<US> D11392<US>

Cross-references:
- CAS: 154598-52-4
- PubChem: 7847960
- ChEBI: 119486
- PDB-CCD: EFZ[PDBj]
- LigandBox: D00896
- J-GLOBAL: J727.577C
